ArgR regulon
Listeria monocytogenes EGD-e, RegPrecise 3

Biological process: Arginine biosynthesis
Effector: Arginine
Regulator family: ArgR
Regulator locus tag: lmo1367
Regulog: ArgR - Listeriaceae
Regulator type: Transcription factor
Regulation mode: repressor (activator)
Size: 7 genes in 2 operons
Method: comparative genomics reconstruction; positions are relative to the first gene's start codon

Regulated operons:
- argG-argH. Sites: ATGTATTTTTAAGCAT at -114 (score 4.5); GTTAATATAAATACAA at -50 (score 4.4); TTGTATATTTATGAAT at -30 (score 4.9). Genes: argG (lmo2090): Argininosuccinate synthase (EC 6.3.4.5); argH (lmo2091): Argininosuccinate lyase (EC 4.3.2.1).
- argC-argJ-argB-argD-argF. Sites: TTAAATATTAATAAAA at -89 (score 4.2); CATTATAAATATACAT at -63 (score 4.5). Genes: argC (lmo1591): N-acetyl-gamma-glutamyl-phosphate reductase (EC 1.2.1.38); argJ (lmo1590): Glutamate N-acetyltransferase (EC 2.3.1.35) / N-acetylglutamate synthase (EC 2.3.1.1); argB (lmo1589): Acetylglutamate kinase (EC 2.7.2.8); argD (lmo1588): Acetylornithine aminotransferase (EC 2.6.1.11); argF (lmo1587): Ornithine carbamoyltransferase (EC 2.1.3.3).
